Candidate Homo sapiens genes, from OCR of the figure and alias matching: IDH2, IDH1, KLHL27

Caption: The mevalonate (MVA) pathway and its connection with the intracellular energy metabolism signaling. Diagram of the different steps of the intracellular MVA anabolic pathway, from the entry of acetyl-coenzyme A (CoA) to the production of isoprenoid metabolites. Acetyl-CoA is transformed into hydroxy-methylglutaryl-CoA (HMG-CoA) which is used by the enzyme hydroxy-methyl-glutaryl-CoA reductase (HMGCR) to synthesize MVA. MVA is further metabolized to farnesyl pyrophosphate (FPP), a precursor of cholesterol and sterols. FPP is also converted to geranylgeranyl pyrophosphate (GGPP), and these lipids are used for post-translational modification of proteins, including N-glycosylation and protein prenylation.
Paper: The Mevalonate Pathway, a Metabolic Target in Cancer Therapy. Borja Guerra, et al. Front Oncol. 2021;11:626971. PMC7947625, F1
Pathway figure: Mevalonate (MVA) pathway and its connection with the intracellular energy metabolism signaling
